Candidate Homo sapiens genes, from OCR of the figure and alias matching: FOXP3, FADD, CPP, CTNNB1

Caption: The schematic diagram depicts the mechanism of CPP-induced enhancement of sensitivity to TRAIL in ESCC cells. In ESCC cells, high expression of FoxP3 can inhibit the expression of DR4 and DR5. CPP could upregulate the expression of DR4 and DR5 through downregulating the expression of FoxP3. In the presence of a sufficient level of DR4/DR5, TRAIL could induce the downstream death signaling. On the other hand, CPP could affect the nuclear localization of β-catenin to inhibit the activity of Wnt/β-catenin pathway, thus inhibiting the transcription of Survivin, which further promotes apoptosis of ESCC cells. Therefore, CPP can enhance the sensitivity of ECSS cells to TRAIL treatment in vitro and in vivo
Paper: Combination of the natural compound Periplocin and TRAIL induce esophageal squamous cell carcinoma apoptosis in vitro and in vivo: Implication in anticancer therapy. Lujuan Han, et al. J Exp Clin Cancer Res. 2019;38:501. PMC6925860, F8
Pathway figure: The schematic diagram depicts the mechanism of CPP-induced enhancement of sensitivity to TRAIL in ESCC cells
